Caption: Profiles of the kynurenine and serotonin pathways in tryptophan metabolism
Paper: Behavioural phase transitions in the migratory locust, Locusta migratoria, are related to changes in the gut bacterial composition. Jaeha Kim, et al. ISME Commun. 2026 Jan;6(1). PMC12903957, F4
Pathway figure: Behavioural phase transitions in the migratory locust, Locusta migratoria, are related to changes in the gut bacterial composition
